Diglucosyl-1,2 diisopentadecanoylglycerol (cpd15734) in ModelSEED biochemistry

formula C45H84O15, charge 0, mass 864.0

Formed in:
- UDP-glucose + Monoglucosyl-1,2 diisopentadecanoylglycerol <=> UDP + H+ + Diglucosyl-1,2 diisopentadecanoylglycerol (rxn10277)
Consumed in:
- 0.01816 phosphatidylethanolamine ditetradecanoyl + 0.07327 phosphatidylethanolamine dihexadecanoyl + 0.02483 phosphatidylethanolamine dioctadecanoyl + 0.005699 Phosphatidylglycerol ditetradecanoyl + 0.02308 Phosphatidylglycerol dihexadecanoyl + 0.007846 Phosphatidylglycerol dioctadecanoyl + 0.05369 Diisoheptadecanoylphosphatidylethanolamine + 0.1262 Dianteisoheptadecanoylphosphatidylethanolamine + 0.008684 Diisotetradecanoylphosphatidylethanolamine + 0.1459 Diisopentadecanoylphosphatidylethanolamine + 0.2473 Dianteisopentadecanoylphosphatidylethanolamine + 0.0341 Diisohexadecanoylphosphatidylethanolamine + 0.008709 Triglucosyl-1,2 dipalmitoylglycerol + 0.002095 Triglucosyl-1,2 dimyristoylglycerol + 0.003029 Triglucosyl-1,2 distearoylglycerol + 0.006468 Triglucosyl-1,2 diisoheptadecanoylglycerol + 0.0152 Triglucosyl-1,2 dianteisoheptadecanoylglycerol + 0.001002 Triglucosyl-1,2 diisotetradecanoylglycerol + 0.0171 Triglucosyl-1,2 diisopentadecanoylglycerol + 0.02897 Triglucosyl-1,2 dianteisopentadecanoylglycerol + 0.004053 Triglucosyl-1,2 diisohexadecanoylglycerol + 0.01694 Diisoheptadecanoylphosphatidylglycerol + 0.03982 Dianteisoheptadecanoylphosphatidylglycerol + 0.002726 Diisotetradecanoylphosphatidylglycerol + 0.04589 Diisopentadecanoylphosphatidylglycerol + 0.07776 Dianteisopentadecanoylphosphatidylglycerol + 0.01074 Diisohexadecanoylphosphatidylglycerol + 0.01447 Diglucosyl-1,2 dipalmitoylglycerol + 0.003517 Diglucosyl-1,2 dimyristoylglycerol + 0.004989 Diglucosyl-1,2 distearoylglycerol + 0.0107 Diglucosyl-1,2 diisoheptadecanoylglycerol + 0.02515 Diglucosyl-1,2 dianteisoheptadecanoylglycerol + 0.001682 Diglucosyl-1,2 diisotetradecanoylglycerol + 0.02855 Diglucosyl-1,2 diisopentadecanoylglycerol + 0.04838 Diglucosyl-1,2 dianteisopentadecanoylglycerol + 0.006735 Diglucosyl-1,2 diisohexadecanoylglycerol + 0.01119 Monoglucosyl-1,2 dipalmitoylglycerol + 0.00276 Monoglucosyl-1,2 dimyristoylglycerol + 0.003807 Monoglucosyl-1,2 distearoylglycerol + 0.008216 Monoglucosyl-1,2 diisoheptadecanoylglycerol + 0.01931 Monoglucosyl-1,2 dianteisoheptadecanoylglycerol + 0.00132 Monoglucosyl-1,2 diisotetradecanoylglycerol + 0.02224 Monoglucosyl-1,2 diisopentadecanoylglycerol + 0.03768 Monoglucosyl-1,2 dianteisopentadecanoylglycerol + 0.005208 Monoglucosyl-1,2 diisohexadecanoylglycerol + 0.002845 Palmitoyllysylphophatidylglycerol + 0.0006934 Myristoyllysylphophatidylglycerol + 0.0009777 Stearoyllysylphophatidylglycerol + 0.0021 Isoheptadecanoyllysylphophatidylglycerol + 0.004935 Anteisoheptadecanoyllysylphophatidylglycerol + 0.0003316 Isotetradecanoyllysylphophatidylglycerol + 0.005621 Isopentadecanoyllysylphophatidylglycerol + 0.009523 Anteisopentadecanoyllysylphophatidylglycerol + 0.001324 Isohexadecanoyllysylphophatidylglycerol + 0.0005977 Palmitoylcardiolipin (B. subtilis) + 0.0001484 Myristoylcardiolipin (B. subtilis) + 0.0002022 Stearoylcardiolipin (B. subtilis) + 0.0004375 Isoheptadecanoylcardiolipin (B. subtilis) + 0.001028 Anteisoheptadecanoylcardiolipin (B. subtilis) + 0.001192 Isopentadecanoylcardiolipin (B. subtilis) + 0.002019 Anteisopentadecanoylcardiolipin (B. subtilis) + 0.0002781 Isohexadecanoylcardiolipin (B. subtilis) <=> Lipid composition of B. subtilis (rxn10201)
- UDP-glucose + Diglucosyl-1,2 diisopentadecanoylglycerol <=> UDP + H+ + Triglucosyl-1,2 diisopentadecanoylglycerol (rxn10250)
- 24 CDPglycerol + Diglucosyl-1,2 diisopentadecanoylglycerol <=> 24 CMP + 24 H+ + Isopentadecanoyllipoteichoic acid (n=24), linked, unsubstituted (rxn10295, EC 2.7.8.12)
- 0.0115188 Phosphatidylglycerol ditetradecanoyl + 0.0466491 Phosphatidylglycerol dihexadecanoyl + 0.0158583 Phosphatidylglycerol dioctadecanoyl + 0.0176025 Triglucosyl-1,2 dipalmitoylglycerol + 0.00423439 Triglucosyl-1,2 dimyristoylglycerol + 0.00612218 Triglucosyl-1,2 distearoylglycerol + 0.0130731 Triglucosyl-1,2 diisoheptadecanoylglycerol + 0.0307221 Triglucosyl-1,2 dianteisoheptadecanoylglycerol + 0.00202523 Triglucosyl-1,2 diisotetradecanoylglycerol + 0.0345623 Triglucosyl-1,2 diisopentadecanoylglycerol + 0.0585539 Triglucosyl-1,2 dianteisopentadecanoylglycerol + 0.00819188 Triglucosyl-1,2 diisohexadecanoylglycerol + 0.0342389 Diisoheptadecanoylphosphatidylglycerol + 0.0804838 Dianteisoheptadecanoylphosphatidylglycerol + 0.00550976 Diisotetradecanoylphosphatidylglycerol + 0.0927524 Diisopentadecanoylphosphatidylglycerol + 0.157168 Dianteisopentadecanoylphosphatidylglycerol + 0.0217076 Diisohexadecanoylphosphatidylglycerol + 0.0292466 Diglucosyl-1,2 dipalmitoylglycerol + 0.00710852 Diglucosyl-1,2 dimyristoylglycerol + 0.0100837 Diglucosyl-1,2 distearoylglycerol + 0.0216267 Diglucosyl-1,2 diisoheptadecanoylglycerol + 0.0508329 Diglucosyl-1,2 dianteisoheptadecanoylglycerol + 0.00339964 Diglucosyl-1,2 diisotetradecanoylglycerol + 0.057705 Diglucosyl-1,2 diisopentadecanoylglycerol + 0.0977851 Diglucosyl-1,2 dianteisopentadecanoylglycerol + 0.0136127 Diglucosyl-1,2 diisohexadecanoylglycerol + 0.0226171 Monoglucosyl-1,2 dipalmitoylglycerol + 0.00557848 Monoglucosyl-1,2 dimyristoylglycerol + 0.00769467 Monoglucosyl-1,2 distearoylglycerol + 0.0166061 Monoglucosyl-1,2 diisoheptadecanoylglycerol + 0.0390292 Monoglucosyl-1,2 dianteisoheptadecanoylglycerol + 0.00266797 Monoglucosyl-1,2 diisotetradecanoylglycerol + 0.0449513 Monoglucosyl-1,2 diisopentadecanoylglycerol + 0.0761584 Monoglucosyl-1,2 dianteisopentadecanoylglycerol + 0.0105264 Monoglucosyl-1,2 diisohexadecanoylglycerol + 0.00575028 Palmitoyllysylphophatidylglycerol + 0.00140149 Myristoyllysylphophatidylglycerol + 0.00197612 Stearoyllysylphophatidylglycerol + 0.0042445 Isoheptadecanoyllysylphophatidylglycerol + 0.00997457 Anteisoheptadecanoyllysylphophatidylglycerol + 0.000670226 Isotetradecanoyllysylphophatidylglycerol + 0.0113611 Isopentadecanoyllysylphophatidylglycerol + 0.0192478 Anteisopentadecanoyllysylphophatidylglycerol + 0.00267606 Isohexadecanoyllysylphophatidylglycerol + 0.00120806 Palmitoylcardiolipin (B. subtilis) + 0.000299945 Myristoylcardiolipin (B. subtilis) + 0.000408685 Stearoylcardiolipin (B. subtilis) + 0.00088427 Isoheptadecanoylcardiolipin (B. subtilis) + 0.00207778 Anteisoheptadecanoylcardiolipin (B. subtilis) + 0.00240926 Isopentadecanoylcardiolipin (B. subtilis) + 0.00408078 Anteisopentadecanoylcardiolipin (B. subtilis) + 0.000562093 Isohexadecanoylcardiolipin (B. subtilis) <=> Lipid composition of B. subtilis (rxn13568)